MAPK8IP3: pathway-derived functional interactions
Reactome functional interaction network. Organism: Homo sapiens.

MAPK8IP3 is acted on by [expression control] TFAP2A.
MAPK8IP3 is functionally linked, without direction, to [same complex, shared input] ARF6, FYN, PTK2, SRC, YES1.